Pathway figure: Sam68 is a druggable vulnerability point in cancer stem cells
Paper: Sam68 is a druggable vulnerability point in cancer stem cells. Amanda Mendes da Silva, et al. Cancer Metastasis Rev. 2024;43(1):441-456. PMC11016129, F2
Automatic matches of the figure's words to Homo sapiens gene names (unchecked): WNT1, WNT2, WNT2B, WNT3, WNT3A, WNT4, WNT6, WNT7A, WNT7B, WNT8A, WNT8B, WNT9A, WNT9B, WNT10A, WNT10B, WNT11, WNT16, WNT5A, WNT5B, CREBBP, EIF4E, OPN1LW, PAG1, PCBP4, PDC, TMPRSS11D, TP53, TP63, TP73, KHDRBS1, HNF4A, MARK1, CTNNB1, NFKB1, RELA, SYT1, GORASP1, WNK1, CD40, ARHGEF7, ASCC1, H3P40

Caption: Functions of Sam68 as an epigenetic modulator of signaling in CSC. (A) Representation of the interaction of Sam68 with CBP and a mechanism of subsequent repression of Wnt signaling pathway. (B) Representation of RNA-dependent co-activation of p53 signaling by Sam68. (C) Schematic representation of Sam68-mediated transactivation of NF-kB signaling
